SynGO synapse annotation of Dock10
GO-CAM causal activity model. Organism: Mus musculus.
Rationale: Figure 4: overexpressed Flag-DOCK10 (mouse) is localized in dendritic spines of hippocampal neurons. Figure 5: "ShRNA-mediated depletion of DOCK10 led to a dramatic decrease in the number of spines along the dendritic shaft (Figure 5, A and B). This defect was accompanied by a decrease in spine head size in the remaining spines (Figure 5C). In addition, the postsynaptic density protein Homer-1 was hardly detected by immunofluorescence in the remaining protrusions of DOCK10-depleted neurons as compared with control neurons, confirming that spines devoid of DOCK10 are not properly formed (Figure 5, D and E). To confirm the requirement of DOCK10 for spine formation, we performed rescue experiments by reintroducing a shRNA-resistant DOCK10 construct into DOCK10-depleted hippocampal neurons. This construct was designed to be resistant only to shA DOCK10 and not to shB, as demonstrated in Supplemental Figure S2A (see Materials and Methods). As shown in Figure 5, F and G, wild-type (wt) DOCK10shR was able to rescue the decrease in both spine number and spine head size induced by shA-mediated DOCK10 depletion, demonstrating its requirement for spine morphogenesis.". Experimental description: M&M: "Male and female Pcp2-GFP or wild-type C57BL/6 mice (Jackson Laboratories, Bar Harbor, ME) and Swiss mice (Janvier Labs, St. Berthevin, France) used for organotypic cultures and for primary cultures of hippocampal neurons" constructs: "IMAGE clones for mouse DOCK10 and DOCK9 were obtained from Source Bioscience (Biovalley, Marne la Vallée, France)." "The shRNA-resistant mutant of DOCK10 was created by introducing four point mutations in the DNA sequence of DOCK10 targeted by shA to render it unrecognizable by the shA shRNA." antibody: anti-DOCK10 polyclonal antibody (Bethyl Laboratories, Montgomery, TX)

Annotated activities:
1. activity of Dock10 [PMID 25851601]
   part of: regulation of postsynapse assembly (occurs in glutamatergic synapse (part of hippocampal formation)) [PMID 25851601]

Gene products: Dock10